Regulon: UlaR regulon
Organism: Klebsiella pneumoniae subsp. pneumoniae MGH 78578
Source: RegPrecise 3
Regulator type: Transcription factor
Regulation mode: repressor
Size: 8 genes in 2 operons
Method: comparative genomics reconstruction; positions are relative to the first gene's start codon
Biological process: Ascorbate utilization
Effector: Ascorbate-6-phosphate
Regulator family: DeoR
Regulator locus tag: KPN_04584
Regulog: UlaR - Enterobacteriales

Regulated operons:
Operon ulaG-ulaR
  Sites: CTAATAATCAAAAATAATCA at -299 (score 5.3); TGATTACTATTGAAAATACG at -32 (score 4.5)
  ulaG (KPN_04585): Probable L-ascorbate-6-phosphate lactonase UlaG (EC 3.1.1.-) (L-ascorbate utilization protein G)
  ulaR (KPN_04584): Ascorbate utilization transcriptional regulator UlaR, DeoR family
Operon ulaA-ulaB-ulaC-ulaD-ulaE-ulaF
  Site: TGATTATTTTTGATTATTAG at -83 (score 5.3)
  ulaA (KPN_04586): Ascorbate-specific PTS system, EIIC component
  ulaB (KPN_04587): Ascorbate-specific PTS system, EIIB component (EC 2.7.1.69)
  ulaC (KPN_04588): Ascorbate-specific PTS system, EIIA component (EC 2.7.1.-)
  ulaD (KPN_04589): 3-keto-L-gulonate-6-phosphate decarboxylase UlaD (EC 4.1.1.85) (L-ascorbate utilization protein D)
  ulaE (KPN_04590): L-ribulose-5-phosphate 3-epimerase UlaE (EC 5.1.3.22) (L-ascorbate utilization protein E)
  ulaF (KPN_04591): L-ribulose-5-phosphate 4-epimerase UlaF (EC 5.1.3.4) (L-ascorbate utilization protein F)
